MNXR116633: holo-[acyl-carrier-protein] synthase

Reaction: adenosine 3',5'-bisphosphate (MNXM1103458) + a holo-[VibB aryl-carrier protein] (MNXM147011) + H(+) (MNXM1) = CoA (MNXM727276) + an apo-[VibB aryl-carrier protein] (MNXM9232)
Mass and charge balanced.
EC numbers: 2.7.8.7 (holo-[acyl-carrier-protein] synthase)

The same reaction in each source database:
- MetaCyc RXN-10994: an apo-[VibB aryl-carrier protein] + coenzyme A => a holo-[VibB aryl-carrier protein] + adenosine 3',5'-bisphosphate + H+
